Organism: Homo sapiens
Modification: phosphorylation

Substrates and sites (the sources may list a subunit or partner of the modifying enzyme):
1. EGFR: Tyr1069 [SIGNOR; PMID 19836242]; Tyr1092 [SIGNOR; PMID 19836242]; Tyr1197 [REACH, SIGNOR; PMID 19836242, 32201537]
2. INSR: Tyr999 [SIGNOR; PMID 10734133, 1715686]; Tyr1185 [SIGNOR; PMID 10734133, 1715686]; Tyr1189 [SIGNOR; PMID 10734133, 1715686]; Tyr1190 [SIGNOR; PMID 10734133, 1715686]
3. KDR: Tyr1054 [NCI-PID, SIGNOR; PMID 12771128, 18936167]; Tyr1059 [NCI-PID, SIGNOR; PMID 12771128, 18936167]
4. MAPK1: Tyr187 [SIGNOR; PMID 19494114]; Tyr205 [SIGNOR; PMID 19494114]
5. MAPK3: Tyr204 [SIGNOR; PMID 19494114]
6. MET: Tyr1349 [KEA, NCI-PID, Reactome, SIGNOR; PMID 15475459, 12475979]; Tyr1365 [SIGNOR; PMID 12475979]
7. PDGFRB: Tyr562 [KEA; PMID 10821867]; Tyr751 [KEA, NCI-PID; PMID 7876130, 10821867]; Tyr763 [KEA, NCI-PID; PMID 10391677, 10821867]; Tyr771 [KEA, NCI-PID; PMID 14966296, 10821867]; Tyr775 [KEA, NCI-PID; PMID 8940081, 10821867]; Tyr857 [KEA; PMID 1691440]; Tyr1021 [KEA, NCI-PID, SIGNOR; PMID 7876130, 10821867, 12062403]
8. RET: Tyr905 [KEA, SIGNOR; PMID 11713247, 16778204]; Tyr1015 [KEA; PMID 11713247]; Tyr1062 [KEA, SIGNOR; PMID 11886862, 16778204]
9. SRC: Tyr530 [NCI-PID, SIGNOR; PMID 10428027, 15735685, 18936167]

Enzyme: PTPRJ
Protein name: Receptor-type tyrosine-protein phosphatase eta